serC regulon
Mesorhizobium sp. BNC1, RegPrecise 3

Biological process: Serine biosynthesis
Regulator family: RF00517
Regulog: serC - Rhizobiales
Regulator type: RNA regulatory element
Size: 2 genes in 1 operons
Method: comparative genomics reconstruction; positions are relative to the first gene's start codon

Regulated operons:
- serC-serA. Element: GCAGCGGGCTACCCC... at -56 (score 59.1). Genes: serC (Meso_3162): Phosphoserine aminotransferase (EC 2.6.1.52); serA (Meso_3161): D-3-phosphoglycerate dehydrogenase (EC 1.1.1.95).
